Reaction: (E)-5-hydroxyferulate (MNXM1369198) + NADP(+) (MNXM5) = (E)-ferulate (MNXM573) + O2 (MNXM735438) + NADPH (MNXM738702)
Not balanced or not checked.
Compounds:
- (E)-5-hydroxyferulate (MNXM1369198; chebi:144381), C10H9O5, charge -1, SMILES COC1=C(O)C(O)=CC(/C=C/C(=O)[O-])=C1
- NADP(+) (MNXM5; chebi:58349), C21H25N7O17P3, charge -3, SMILES NC(=O)C1=CC=C[N+]([C@@H]2O[C@H](COP(=O)([O-])OP(=O)([O-])OC[C@H]3O[C@@H](N4C=NC5=C4N=CN=C5N)[C@H](OP(=O)([O-])[O-])[C@@H]3O)[C@@H](O)[C@H]2O)=C1
- (E)-ferulate (MNXM573; chebi:29749), C10H9O4, charge -1, SMILES COC1=CC(/C=C/C(=O)[O-])=CC=C1O
- O2 (MNXM735438; chebi:15379), O2, charge 0, SMILES O=O
- NADPH (MNXM738702; chebi:57783), C21H26N7O17P3, charge -4, SMILES NC(=O)C1=CN([C@@H]2O[C@H](COP(=O)([O-])OP(=O)([O-])OC[C@H]3O[C@@H](N4C=NC5=C4N=CN=C5N)[C@H](OP(=O)([O-])[O-])[C@@H]3O)[C@@H](O)[C@H]2O)C=CC1

The same reaction in each source database:
- ModelSEED: NADPH + O2 + Ferulate = NADP + 5-Hydroxyferulate

Names: RXN-1121; reac_636

Source identifiers: ModelSEED rxn30775
MetaNetX MNXR179403
